Signal transduction histidine-protein kinase AtoS (atoS, b2219, UniProt Q06067)

Organism: Escherichia coli K-12 MG1655
EC: 2.7.13.3
Location: Cell inner membrane; Multi-pass membrane protein
General function: Signal transduction mechanisms
Specific function: Member of the two-component regulatory system AtoS/AtoC; may activate AtoC by phosphorylation

Metabolites:
Adenosine triphosphate; ADP

Gene Ontology:
Component: cell part; integral to membrane; intrinsic to membrane; membrane; membrane part
Function: adenyl nucleotide binding; adenyl ribonucleotide binding; ATP binding; binding; catalytic activity; kinase activity; molecular transducer activity; nucleoside binding; protein histidine kinase activity; protein kinase activity; purine nucleoside binding; signal transducer activity; transferase activity; transferase activity, transferring phosphorus-containing groups; two-component sensor activity
Process: biological regulation; cellular metabolic process; metabolic process; peptidyl-histidine phosphorylation; phosphate metabolic process; phosphorus metabolic process; phosphorylation; protein amino acid phosphorylation; regulation of biological process; regulation of cellular process; regulation of gene expression; regulation of macromolecule metabolic process; regulation of metabolic process; regulation of transcription; regulation of transcription, DNA-dependent; signal transduction; signal transmission; signaling process; two-component signal transduction system (phosphorelay)

References:
PMID 9278503, PMID 8346225, PMID 15919996, PMID 16738553, PMID 9097040